Pathway figure: High intracellular metabolic activity and extracellular stressors drive the creation of reactive oxygen species (ROS)
Paper: The Search for Disease Modification in Parkinson’s Disease—A Review of the Literature. Daniel Barber, et al. Life (Basel). 2025 Aug;15(8). PMC12387364, F4

Caption: High intracellular metabolic activity and extracellular stressors drive the creation of reactive oxygen species (ROS). ROS upregulate PARP and its product PAR, which triggers apoptosis through the release of apoptosis-inducing factor (AIF) from the mitochondrial membrane. ROS also causes damage to complex 1 of the electron transport chain, leading to the release of further pro-apoptotic species from the mitochondrial membrane (bax, bim, cytC). Cell apoptosis induces pro-inflammatory cytokines, which drive the conversion of protective microglia to pro-apoptotic microglia, perpetuating cell apoptosis. Mitophagy protects against apoptosis through the breakdown of diseased mitochondria. This process is mediated by PINK1, which tags diseased mitochondria for ubiquitination by PARKN ligase. Blue = protective pathway; Red = Pathological Process
